MNXR168204: starch synthase (maltosyl-transferring)

Reaction: [(1->4)-alpha-D-glucosyl](n+2) + phosphate = [(1->4)-alpha-D-glucosyl](n) + alpha-maltose 1-phosphate
Not balanced or not checked.
EC numbers: 2.4.99.16 (starch synthase (maltosyl-transferring))

The same reaction in each source database:
- Rhea 42692: alpha-maltose 1-phosphate + [(1->4)-alpha-D-glucosyl](n) = [(1->4)-alpha-D-glucosyl](n+2) + phosphate
